KEAP1 glycosylation regulates the NRF2 pathway
KEAP1 has a sweet spot: A new connection between intracellular glycosylation and redox stress signaling in cancer cells. Po-Han Chen, et al. Mol Cell Oncol. 2017;4(6):e1361501. PMC5706953, F1

KEAP1 glycosylation regulates the NRF2 pathway. O-GlcNAc is a single monosaccharide post-translational modification of intracellular proteins. O-GlcNAc is added to substrates by the glycosyltransferase OGT using the nucleotide-sugar donor UDP-GlcNAc, and is removed by the glycoside hydrolase OGA. UDP-GlcNAc is synthesized by the hexosamine biosynthetic pathway from glucose, glutamine, acetyl-CoA and UTP, making O-GlcNAcylation a sentinel for several key metabolites. We found that O-GlcNAcylation of the adaptor protein KEAP1 is required for its optimal interaction with the ubiquitin E3 ligase CUL3, and for its ability to mediate the ubiquitination and destruction of the transcription factor NRF2, a master regulator of the cellular antioxidant stress response. The NRF2 pathway is inappropriately activated in many human tumors, conferring a growth advantage and treatment resistance. Our results suggest that it may be possible to suppress NRF2 signaling through the pharmacological enforcement of KEAP1 glycosylation, thereby sensitizing cancer cells to chemotherapies or radiation. (ARE: antioxidant response element; Ub: ubiquitin).

Text mining of the figure suggests these Homo sapiens genes: OGT, KEAP1, CUL3, OGA, SLC7A11, HMOX1, NQO1, GCLM, GCLC
